F528 treatment ameliorated smoke-induced inflammation and emphysema through NFKB signaling pathway
A novel macrolide derivative ameliorates smoke-induced inflammation and emphysema by inhibiting NF-κB activation. Xin Zhang, et al. Am J Transl Res. 2021;13(3):1209-1220. PMC8014339, F7

F528 treatment ameliorated smoke-induced inflammation and emphysema through NF-κB signaling pathway. Cigarette smoke can induce the inflammation by the phosphorylation of the NF-κB signaling pathway of macrophages and the expression of pro-inflammatory cytokines and matrix metallopeptidases, leading to the destruction of the alveolar structure and the development of lung emphysema. F528 ameliorates the inflammation and emphysema by inhibition of the activation of the NF-κB signaling pathway in macrophages and attenuates CS-induced recruitment of pro-inflammatory cytokines and proteinases, such IL-6, TNF-α and MMPs.

Possible Homo sapiens genes, matched automatically to the figure's text: MMP2, MMP9, IL6
